MNXR199854: reaction in the MetaNetX namespace

Reaction: S-adenosyl-L-homocysteine + diphosphate + 5 CO2 + 5-benzyl-4-hydroxy-3-[(2R,6E,8E)-2-methyldeca-6,8-dienoyl]-1,5-dihydropyrrol-2-one + 6 NADP(+) + 6 CoA + AMP + 4 H2O = acetyl-CoA + 5 malonyl-CoA + S-adenosyl-L-methionine + 8 H(+) + ATP + 6 NADPH + L-phenylalanine
Mass and charge balanced.
Compounds:
- S-adenosyl-L-homocysteine (MNXM1102167; chebi:57856), C14H20N6O5S, charge 0, SMILES NC1=NC=NC2=C1N=CN2[C@@H]1O[C@H](CSCC[C@H]([NH3+])C(=O)[O-])[C@@H](O)[C@H]1O
- diphosphate (MNXM11; chebi:33019), HO7P2, charge -3, SMILES [H]OP(=O)([O-])OP(=O)([O-])[O-]
- CO2 (MNXM13; chebi:16526), CO2, charge 0, SMILES O=C=O
- 5-benzyl-4-hydroxy-3-[(2R,6E,8E)-2-methyldeca-6,8-dienoyl]-1,5-dihydropyrrol-2-one (MNXM1559757; metacycM:CPD-25621), C22H26NO3, charge -1, SMILES C/C=C/C=C/CCC[C@@H](C)C(=O)C1=C([O-])C(CC2=CC=CC=C2)NC1=O
- NADP(+) (MNXM5; chebi:58349), C21H25N7O17P3, charge -3, SMILES NC(=O)C1=CC=C[N+]([C@@H]2O[C@H](COP(=O)([O-])OP(=O)([O-])OC[C@H]3O[C@@H](N4C=NC5=C4N=CN=C5N)[C@H](OP(=O)([O-])[O-])[C@@H]3O)[C@@H](O)[C@H]2O)=C1
- CoA (MNXM727276; chebi:57287), C21H32N7O16P3S, charge -4, SMILES CC(C)(COP(=O)([O-])OP(=O)([O-])OC[C@H]1O[C@@H](N2C=NC3=C2N=CN=C3N)[C@H](O)[C@@H]1OP(=O)([O-])[O-])[C@@H](O)C(=O)NCCC(=O)NCCS
- AMP (MNXM728294; chebi:456215), C10H12N5O7P, charge -2, SMILES NC1=NC=NC2=C1N=CN2[C@@H]1O[C@H](COP(=O)([O-])[O-])[C@@H](O)[C@H]1O
- H2O (WATER; mnx:WATER), H2O, charge 0, SMILES [H]O[H]
- acetyl-CoA (MNXM1104266; chebi:57288), C23H34N7O17P3S, charge -4, SMILES CC(=O)SCCNC(=O)CCNC(=O)[C@H](O)C(C)(C)COP(=O)([O-])OP(=O)([O-])OC[C@H]1O[C@@H](N2C=NC3=C2N=CN=C3N)[C@H](O)[C@@H]1OP(=O)([O-])[O-]
- malonyl-CoA (MNXM1106093; chebi:57384), C24H33N7O19P3S, charge -5, SMILES CC(C)(COP(=O)([O-])OP(=O)([O-])OC[C@H]1O[C@@H](N2C=NC3=C2N=CN=C3N)[C@H](O)[C@@H]1OP(=O)([O-])[O-])[C@@H](O)C(=O)NCCC(=O)NCCSC(=O)CC(=O)[O-]
- S-adenosyl-L-methionine (MNXM1363767; chebi:59789), C15H23N6O5S, charge 1, SMILES C[S+](CC[C@H]([NH3+])C(=O)[O-])C[C@H]1O[C@@H](N2C=NC3=C2N=CN=C3N)[C@H](O)[C@@H]1O
- H(+) (MNXM1; mnx:PROTON), H, charge 1, SMILES [H+]
- ATP (MNXM3; chebi:30616), C10H12N5O13P3, charge -4, SMILES NC1=NC=NC2=C1N=CN2[C@@H]1O[C@H](COP(=O)([O-])OP(=O)([O-])OP(=O)([O-])[O-])[C@@H](O)[C@H]1O
- NADPH (MNXM738702; chebi:57783), C21H26N7O17P3, charge -4, SMILES NC(=O)C1=CN([C@@H]2O[C@H](COP(=O)([O-])OP(=O)([O-])OC[C@H]3O[C@@H](N4C=NC5=C4N=CN=C5N)[C@H](OP(=O)([O-])[O-])[C@@H]3O)[C@@H](O)[C@H]2O)C=CC1
- L-phenylalanine (MNXM741664; chebi:58095), C9H11NO2, charge 0, SMILES [NH3+][C@@H](CC1=CC=CC=C1)C(=O)[O-]

The same reaction in each source database:
- MetaCyc RXN-23170: ATP + L-phenylalanine + acetyl-CoA + 5 malonyl-CoA + 6 NADPH + S-adenosyl-L-methionine + 8 H+ => 5-benzyl-4-hydroxy-3-[(2R,6E,8E)-2-methyldeca-6,8-dienoyl]-1,5-dihydropyrrol-2-one + AMP + diphosphate + 6 coenzyme A + 5 CO2 + 4 H2O + 6 NADP+ + S-adenosyl-L-homocysteine
